SCARNA3 (Homo sapiens): relations recorded in Comparative Toxicogenomics Database

SCARNA3 is affected by Lactic Acid [PMID 30851411]; sunitinib [PMID 31533062].